CNIH1: pathway-derived functional interactions
Reactome functional interaction network. Organism: Homo sapiens.

- CNIH1 is acted on by [catalysis] CSNK1D.
- CNIH1 is functionally linked, without direction, to [same complex, same reaction] TRAPPC2B.
- CNIH1 is functionally linked, without direction, to [same complex, shared input] AREG, GOLGA2, GORASP1, RAB1A, SAR1B, SEC13, SEC16A, SEC16B, SEC22B, SEC23A, SEC23IP, SEC24A, SEC24B, SEC24C, SEC24D, SEC31A, TFG, TGFA, TRAPPC1, TRAPPC10, TRAPPC2L, TRAPPC3, TRAPPC4, TRAPPC5, TRAPPC6A, TRAPPC6B, TRAPPC9, USO1.
- CNIH1 is functionally linked, without direction, to [shared input] BET1, GOSR2, SCFD1, STX5.